N(6)-methyl-L-lysyl(79)-[histone H3] (cpd42905) in ModelSEED biochemistry

Formed in:
- S-Adenosyl-L-methionine + L-lysyl(79)-[histone H3] <=> S-Adenosyl-homocysteine + H+ + N(6)-methyl-L-lysyl(79)-[histone H3] (rxn54852)
Consumed in:
- S-Adenosyl-L-methionine + N(6)-methyl-L-lysyl(79)-[histone H3] <=> S-Adenosyl-homocysteine + H+ + N(6),N(6)-dimethyl-L-lysyl(79)-[histone H3] (rxn54853)